Curated chemical-gene interactions, Comparative Toxicogenomics Database
Organism: Mus musculus

The compound results in increased expression of mRNA:
- Gclm, Gsta1, Gstm1, Nqo1, Ugt1a6a (PMID 12763045)

The compound affects the localization of protein:
- Nfe2l2 (PMID 12763045)

The compound results in increased activity of protein:
- Nqo1 (PMID 12763045)

The compound analog results in increased splicing of mRNA:
- Sat1 (PMID 21639123)

Interactions in context:
- pimagedine inhibits the reaction [the compound results in increased expression of GCLM mRNA] (PMID 12763045)
- pimagedine inhibits the reaction [the compound results in increased expression of GSTA1 mRNA] (PMID 12763045)
- pimagedine inhibits the reaction [the compound results in increased expression of GSTM1 mRNA] (PMID 12763045)
- pimagedine inhibits the reaction [the compound results in increased activity of NQO1 protein] (PMID 12763045)
- pimagedine inhibits the reaction [the compound results in increased expression of NQO1 mRNA] (PMID 12763045)
- ODC1 protein results in increased abundance of the compound (PMID 22555848)
- pimagedine inhibits the reaction [the compound results in increased expression of UGT1A6 mRNA] (PMID 12763045)

Effects on cell and tissue processes:
- [aristolochic acid I affects regulation of primary metabolic process] which affects the abundance of the compound, in Testis (PMID 31009690)

Compound: Spermidine (MeSH D013095)
